MNXR97788: 2 5 diamino 6 ribitylamino 4 3H pyrimidinone 5 phosphate deaminase

Reaction: 5-amino-6-(5-phospho-D-ribitylamino)uracil + NH4(+) = 2 5 diamino 6 ribitylamino 4 3H pyrimidinone 5 phosphate + H2O
Not balanced or not checked.
Compounds:
- 5-amino-6-(5-phospho-D-ribitylamino)uracil (MNXM1365374; chebi:58421), C9H15N4O9P, charge -2, SMILES NC1=C(NC[C@H](O)[C@H](O)[C@H](O)COP(=O)([O-])[O-])NC(=O)NC1=O
- NH4(+) (MNXM729302; chebi:28938), H4N, charge 1, SMILES [H][N+]([H])([H])[H]
- 2 5 diamino 6 ribitylamino 4 3H pyrimidinone 5 phosphate (MNXM90774; biggM:25dthpp)
- H2O (WATER; mnx:WATER), H2O, charge 0, SMILES [H]O[H]

The same reaction in each source database:
- BiGG DRTPPD (2 5 diamino 6 ribitylamino 4 3H pyrimidinone 5 phosphate deaminase): 5-Amino-6-(5'-phosphoribitylamino)uracil + Ammonium = H+ + H2O H2O + 2 5 diamino 6 ribitylamino 4 3H  pyrimidinone 5  phosphate C9H16N5O8P
